Bridging the Gap: A Regulator of NFKB Linking Inflammation and Cancer
Bridging the Gap: A Regulator of NF-κB Linking Inflammation and Cancer. Thomas S. Postler, et al. J Oral Biosci. ;57(3):143-147. PMC4530520, F4

κB-Ras inhibits NF-κB signaling, which contributes to the extrinsic pathway of cancer development, and separately inhibits Ral signaling, which contributes to the intrinsic pathway of cancer development.

Text mining of the figure suggests these Homo sapiens genes: NFKB1, RALA, TNF, RALB
